KBTBD6 (kelch repeat and BTB (POZ) domain containing 6)
Signalling relations curated in SPIKE. Organism: Homo sapiens.

- Interacts with: GABARAP [PMID 20562859]; GABARAPL1 [PMID 20562859]; GABARAPL2 [PMID 20562859]